EC 3.2.1.67: galacturonan 1,4-alpha-galacturonidase (BRENDA) (part 4 of 5)
Reaction: [(1->4)-alpha-D-galacturonide]n + H2O = [(1->4)-alpha-D-galacturonide]n-1 + D-galacturonate

Maller, A.; da Silva, T.M.; Damasio, A.R.; Hirata, I.Y.; Jorge, J.A.; Terenzi, H.F.; Polizeli, M. Functional properties of a manganese-activated exo-polygalacturonase produced by a thermotolerant fungus Aspergillus niveus (2013), Folia Microbiol. (Praha), 58, 615-621.
Organisms: Aspergillus niveus, Aspergillus niveus RP05
Protein: isolated from decomposing materials [Aspergillus niveus, Aspergillus niveus RP05]
Natural substrates and products: [(1->4)-alpha-D-galacturonide]n + H2O -> [(1->4)-alpha-D-galacturonide]n-1 + D-galacturonate [Aspergillus niveus, Aspergillus niveus RP05]
Substrates and products: [(1->4)-alpha-D-galacturonide]n + H2O -> [(1->4)-alpha-D-galacturonide]n-1 + D-galacturonate (polypectate) [Aspergillus niveus, Aspergillus niveus RP05]
Metals and ions: Br- (activates by 10% at 10 mg/ml) [Aspergillus niveus]; F- (activates by 17% at 10 mg/ml) [Aspergillus niveus]; K+ (activates by 17% at 10 mg/ml) [Aspergillus niveus]; Mn2+ (activates by 232% at 10 mg/ml) [Aspergillus niveus]
KM: 6.7 mg/ml with [(1->4)-alpha-D-galacturonide]n, pH 4.0, 50°C [Aspergillus niveus]
kcat: 393.3 s-1 for [(1->4)-alpha-D-galacturonide]n (pH 4.0, 50°C) [Aspergillus niveus]
kcat/KM: 58.7 mg/ml/s with [(1->4)-alpha-D-galacturonide]n, pH 4.0, 50°C [Aspergillus niveus]
Localisation: extracellular [Aspergillus niveus]
Source tissue: highest enzyme production at 40°C [Aspergillus niveus]
Post-translational modification: glycoprotein (glycoprotein with 37.7% carbohydrate) [Aspergillus niveus]
Subunits: x * 102600, SDS-PAGE [Aspergillus niveus]
Molecular weight: 102600 Da (x * 102600, SDS-PAGE) [Aspergillus niveus]
pH optimum: 4-6.5 [Aspergillus niveus]
Temperature optimum: 50 °C [Aspergillus niveus]
pI: 5.4 [Aspergillus niveus]
pH stability: 3-9 (purified enzyme, 24 h, stable, mainly at pH 6.5, retaining more than 70% activity at pH 3.0 and 85% at pH 8.0) [Aspergillus niveus]
Stability: anion exchange resins stabilize the enzyme [Aspergillus niveus]
Purification: native extracellular enzyme 4.4fold by anion exchange chromatography and affinity chromatography [Aspergillus niveus]
Names used: Exo-PG [Aspergillus niveus]; exo-polygalacturonase [Aspergillus niveus]

Mata-Gomez, M.A.; Heerd, D.; Oyanguren-Garcia, I.; Barbero, F.; Rito-Palomares, M.; Fernandez-Lahore, M. A novel pectin-degrading enzyme complex from Aspergillus sojae ATCC 20235 mutants (2015), J. Sci. Food Agric., 95, 1554-1561.
Organisms: Aspergillus sojae, Aspergillus sojae ATCC 20235
Natural substrates and products: [(1->4)-alpha-D-galacturonide]n + H2O -> [(1->4)-alpha-D-galacturonide]n-1 + D-galacturonate [Aspergillus sojae, Aspergillus sojae ATCC 20235]
Substrates and products: pectin + H2O -> ? [Aspergillus sojae, Aspergillus sojae ATCC 20235]; polygalacturonic acid + H2O -> ? [Aspergillus sojae, Aspergillus sojae ATCC 20235]
Specific activity: with pectin as substrate: wild-type strain 97.8 U/ml, mutant strain M3 105.0 U/ml, mutant strain GH56 105.2 U/ml, and mutant strain Guserbiot 2.230 95.1 U/ml. Mutant strain M3 yields of enzyme activity is 1111.7 U/g on sugar beet and 142.1 U/g on apple pomace, while the wild-type strain gives 718.1 U/g and 240.0 U/g for sugar beet and apple pomace, respectively. Comprisons with commercial pectinases, overview [Aspergillus sojae]
Source tissue: solid-state fermentation [Aspergillus sojae]
Variants: construction of mutant strain M3 with increased enzyme activity [Aspergillus sojae]
pH optimum: 4.8 (assay at) [Aspergillus sojae]
Temperature optimum: 25 °C (assay at) [Aspergillus sojae]
Application: synthesis (mutant strain M3 can be used for production of exopolygalacturonase) [Aspergillus sojae]
Names used: Exo-PG [Aspergillus sojae]; exo-polygalacturonase [Aspergillus sojae]

Trindade, L.V.; Desagiacomo, C.; Polizeli, M.L.; Damasio, A.R.; Lima, A.M.; Gomes, E.; Bonilla-Rodriguez, G.O. Biochemical characterization, thermal stability, and partial sequence of a novel exo-polygalacturonase from the thermophilic fungus Rhizomucor pusillus A13.36 obtained by submerged cultivation (2016), BioMed Res. Int., 2016, 8653583 .
Organisms: Rhizomucor pusillus, Rhizomucor pusillus A13.36
Natural substrates and products: citrus pectin + H2O -> galacturonic acid (citrus pectin with 26% degree of methyl esterification is a better substrate than citrus pectin with 82% degree of methyl esterification) [Rhizomucor pusillus, Rhizomucor pusillus A13.36]
Substrates and products: citric pectin + H2O -> D-galacturonic acid + ? (higher activity of the enzyme on pectin with 26% of esterification compared to 82% esterification) [Rhizomucor pusillus, Rhizomucor pusillus A13.36]; polygalacturonate -> galacturonic acid [Rhizomucor pusillus, Rhizomucor pusillus A13.36]; polygalacturonic acid + H2O -> galacturonic acid [Rhizomucor pusillus, Rhizomucor pusillus A13.36]
Metals and ions: Al3+ (10 mM, 125% of initial activity) [Rhizomucor pusillus]; Al3+ (125.4% activity at 10 mM) [Rhizomucor pusillus]; Ca2+ (10 mM, 170% of initial activity) [Rhizomucor pusillus]; Ca2+ (170.3% activity at 10 mM) [Rhizomucor pusillus]; not influenced by Na+ and K+ [Rhizomucor pusillus]
Inhibitors (-): Ba2+ (10 mM, 24% residual activity; 24.5% residual activity at 10 mM) [Rhizomucor pusillus]; Fe2+ (complete inhibition at 10 mM) [Rhizomucor pusillus]; Fe3+ (10 mM, no residual activity) [Rhizomucor pusillus]; Mg2+ (10 mM, 34% residual activity; 34.1% residual activity at 10 mM) [Rhizomucor pusillus]; Mn2+ (complete inhibition at 10 mM) [Rhizomucor pusillus]
Specific activity: 171 µmol/min/mg (pH 5.0, 60°C) [Rhizomucor pusillus]
Localisation: extracellular [Rhizomucor pusillus]
Subunits: x * 47000, linear regression [Rhizomucor pusillus]; monomer (1 * 47000, SDS-PAGE) [Rhizomucor pusillus]
Molecular weight: 43500 Da (gel filtration) [Rhizomucor pusillus]
pH optimum: 4 [Rhizomucor pusillus]; 4 (purified enzyme) [Rhizomucor pusillus]; 4.5 (crude enzyme preparation) [Rhizomucor pusillus]
Temperature optimum: 60 °C [Rhizomucor pusillus]; 61 °C [Rhizomucor pusillus]
pH stability: 3.5-9.5 [Rhizomucor pusillus]; 3.5-9.5 (stable in pH ranging from 3.5 to 9.5 with more than 60% activity remaining after 24 h) [Rhizomucor pusillus]
Thermal stability: 30-60 °C [Rhizomucor pusillus]; 30-60 °C (thermal stability between 30 and 60°C with more than 70% activity remaining after 24 h) [Rhizomucor pusillus]
Purification: ammonium sulfate precipitation and HiTrap phenyl column chromatography [Rhizomucor pusillus]
Names used: Exo-PG [Rhizomucor pusillus]; exo-polygalacturonanase [Rhizomucor pusillus]; pectinase [Rhizomucor pusillus]

Kluskens, L.; Van Alebeek, G.; Walther, J.; Voragen, A.; De Vos, W.; Van Der Oost, J. Characterization and mode of action of an exopolygalacturonase from the hyperthermophilic bacterium Thermotoga maritima (2005), FEBS J., 272, 5464-5473 .
Organisms: Thermotoga maritima, Thermotoga maritima DSM 3109
Protein: TM_0437 (Q9WYR8) [Thermotoga maritima, Thermotoga maritima DSM 3109]
Substrates and products: the enzyme shows low activity with xylogalacturonan [Thermotoga maritima, Thermotoga maritima DSM 3109]; [(1->4)-alpha-D-galacturonide]170 + H2O -> [(1->4)-alpha-D-galacturonide]169 + D-galacturonate (the enzyme shows increasing activity on oligosaccharides with an increasing degree of polymerization. The enzyme displays specificity for saturated oligoGalpA and is unable to degrade unsaturated or methyl-esterified oligoGalpA) [Thermotoga maritima, Thermotoga maritima DSM 3109]; [(1->4)-alpha-D-galacturonide]2 + H2O -> 2 D-galacturonate (the enzyme shows increasing activity on oligosaccharides with an increasing degree of polymerization. The enzyme displays specificity for saturated oligoGalpA and is unable to degrade unsaturated or methyl-esterified oligoGalpA) [Thermotoga maritima, Thermotoga maritima DSM 3109]; [(1->4)-alpha-D-galacturonide]3 + H2O -> [(1->4)-alpha-D-galacturonide]2 + D-galacturonate (the enzyme shows increasing activity on oligosaccharides with an increasing degree of polymerization. The enzyme displays specificity for saturated oligoGalpA and is unable to degrade unsaturated or methyl-esterified oligoGalpA) [Thermotoga maritima, Thermotoga maritima DSM 3109]; [(1->4)-alpha-D-galacturonide]4 + H2O -> [(1->4)-alpha-D-galacturonide]3 + D-galacturonate (the enzyme shows increasing activity on oligosaccharides with an increasing degree of polymerization. The enzyme displays specificity for saturated oligoGalpA and is unable to degrade unsaturated or methyl-esterified oligoGalpA) [Thermotoga maritima]; [(1->4)-alpha-D-galacturonide]5 + H2O -> [(1->4)-alpha-D-galacturonide]4 + D-galacturonate (the enzyme shows increasing activity on oligosaccharides with an increasing degree of polymerization. The enzyme displays specificity for saturated oligoGalpA and is unable to degrade unsaturated or methyl-esterified oligoGalpA) [Thermotoga maritima]; [(1->4)-alpha-D-galacturonide]6 + H2O -> [(1->4)-alpha-D-galacturonide]5 + D-galacturonate (the enzyme shows increasing activity on oligosaccharides with an increasing degree of polymerization. The enzyme displays specificity for saturated oligoGalpA and is unable to degrade unsaturated or methyl-esterified oligoGalpA) [Thermotoga maritima]; [(1->4)-alpha-D-galacturonide]7 + H2O -> [(1->4)-alpha-D-galacturonide]6 + D-galacturonate (the enzyme shows increasing activity on oligosaccharides with an increasing degree of polymerization. The enzyme displays specificity for saturated oligoGalpA and is unable to degrade unsaturated or methyl-esterified oligoGalpA) [Thermotoga maritima]; [(1->4)-alpha-D-galacturonide]8 + H2O -> [(1->4)-alpha-D-galacturonide]7 + D-galacturonate (the enzyme shows increasing activity on oligosaccharides with an increasing degree of polymerization. The enzyme displays specificity for saturated oligoGalpA and is unable to degrade unsaturated or methyl-esterified oligoGalpA) [Thermotoga maritima]; [(1->4)-alpha-D-galacturonide]n + H2O -> [(1->4)-alpha-D-galacturonide]n-1 + D-galacturonate (the enzyme shows increasing activity on oligosaccharides with an increasing degree of polymerization. The enzyme displays specificity for saturated oligoGalpA and is unable to degrade unsaturated or methyl-esterified oligoGalpA) [Thermotoga maritima, Thermotoga maritima DSM 3109]
KM: 0.06 mM for [(1->4)-alpha-D-galacturonide]8 (pH 6.5, 80°C) [Thermotoga maritima]; 0.06 mM for [(1->4)-alpha-D-galacturonide]170 (pH 6.5, 80°C) [Thermotoga maritima]; 0.07 mM for [(1->4)-alpha-D-galacturonide]7 (pH 6.5, 80°C) [Thermotoga maritima]; 0.11 mM for [(1->4)-alpha-D-galacturonide]6 (pH 6.5, 80°C) [Thermotoga maritima]; 0.24 mM for [(1->4)-alpha-D-galacturonide]5 (pH 6.5, 80°C) [Thermotoga maritima]; 0.29 mM for [(1->4)-alpha-D-galacturonide]4 (pH 6.5, 80°C) [Thermotoga maritima]; 0.34 mM for [(1->4)-alpha-D-galacturonide]2 (pH 6.5, 80°C) [Thermotoga maritima]; 0.34 mM for [(1->4)-alpha-D-galacturonide]3 (pH 6.5, 80°C) [Thermotoga maritima]
kcat: 182 s-1 for [(1->4)-alpha-D-galacturonide]2 (pH 6.5, 80°C) [Thermotoga maritima]; 685 s-1 for [(1->4)-alpha-D-galacturonide]3 (pH 6.5, 80°C) [Thermotoga maritima]; 821 s-1 for [(1->4)-alpha-D-galacturonide]6 (pH 6.5, 80°C) [Thermotoga maritima]; 829 s-1 for [(1->4)-alpha-D-galacturonide]4 (pH 6.5, 80°C) [Thermotoga maritima]; 843 s-1 for [(1->4)-alpha-D-galacturonide]8 (pH 6.5, 80°C) [Thermotoga maritima]; 860 s-1 for [(1->4)-alpha-D-galacturonide]7 (pH 6.5, 80°C) [Thermotoga maritima]; 934 s-1 for [(1->4)-alpha-D-galacturonide]5 (pH 6.5, 80°C) [Thermotoga maritima]; 936 s-1 for [(1->4)-alpha-D-galacturonide]170 (pH 6.5, 80°C) [Thermotoga maritima]
kcat/KM: 534 mM-1 s-1 for [(1->4)-alpha-D-galacturonide]2 (pH 6.5, 80°C) [Thermotoga maritima]; 2016 mM-1 s-1 for [(1->4)-alpha-D-galacturonide]3 (pH 6.5, 80°C) [Thermotoga maritima]; 2859 mM-1 s-1 for [(1->4)-alpha-D-galacturonide]4 (pH 6.5, 80°C) [Thermotoga maritima]; 3892 mM-1 s-1 for [(1->4)-alpha-D-galacturonide]5 (pH 6.5, 80°C) [Thermotoga maritima]; 7461 mM-1 s-1 for [(1->4)-alpha-D-galacturonide]6 (pH 6.5, 80°C) [Thermotoga maritima]; 12288 mM-1 s-1 for [(1->4)-alpha-D-galacturonide]7 (pH 6.5, 80°C) [Thermotoga maritima]; 14042 mM-1 s-1 for [(1->4)-alpha-D-galacturonide]8 (pH 6.5, 80°C) [Thermotoga maritima]; 15600 mM-1 s-1 for [(1->4)-alpha-D-galacturonide]170 (pH 6.5, 80°C) [Thermotoga maritima]
Localisation: intracellular [Thermotoga maritima]
Subunits: tetramer (4 * 50000, SDS-PAGE) [Thermotoga maritima]
Molecular weight: 212000 Da (gel filtration) [Thermotoga maritima]
pH optimum: 6.4 [Thermotoga maritima]
pH range: 5.9-6.9 (pH 5.9: about 40% of maximal activity, pH 6.9: about 75% of maximal activity) [Thermotoga maritima]
Temperature optimum: 80 °C [Thermotoga maritima]
Temperature range: 73-95 °C (73°C: 25% of maximal activity, 95°C: about 75% of maximal activity) [Thermotoga maritima]
Thermal stability: 105 °C (melting temperature) [Thermotoga maritima]
Cloning: expression in Escherichia coli [Thermotoga maritima]
Names used: exopolygalacturonase B [Thermotoga maritima]; PelB [Thermotoga maritima]; TM0437 [Thermotoga maritima]

Anand, G.; Yadav, S.; Yadav, D. Production, purification and biochemical characterization of an exo-polygalacturonase from Aspergillus niger MTCC 478 suitable for clarification of orange juice (2017), 3 Biotech, 7, 122 .
Organisms: Aspergillus niger, Aspergillus niger MTCC 478
Substrates and products: polygalacturonic acid + H2O -> galacturonic acid [Aspergillus niger, Aspergillus niger MTCC 478]
Metals and ions: Cu2+ (148% activity at 1 mM) [Aspergillus niger]; not influenced by Hg2+, Na+ and Mn2+ [Aspergillus niger]
Inhibitors (-): Ag+ (14.4% residual activity at 1 mM) [Aspergillus niger]; Ca2+ (34% residual activity at 1 mM) [Aspergillus niger]; Co2+ (80% residual activity at 1 mM) [Aspergillus niger]; EDTA (61% residual activity at 1 mM) [Aspergillus niger]; K+ (36% residual activity at 1 mM) [Aspergillus niger]; not inhibited by potassium permanganate [Aspergillus niger]; potassium ferrocyanide (65% residual activity at 1 mM) [Aspergillus niger]; Zn2+ (38% residual activity at 1 mM) [Aspergillus niger]
kcat: 194 s-1 for polygalacturonic acid (at pH 4.0 and 40°C) [Aspergillus niger]
Subunits: x * 124000, SDS-PAGE [Aspergillus niger]
pH optimum: 4 [Aspergillus niger]
Temperature optimum: 50 °C [Aspergillus niger]
Temperature range: 30-70 °C (more than 60% activity between 30 and 70°C) [Aspergillus niger]
pH stability: 3-11 (the enzyme is stable for pH values of 3.0-11.0 when exposed to buffers of various pH for 24 h) [Aspergillus niger]
Thermal stability: 10-50 °C (the enzyme retains its maximum activity between 10 and 40°C for 30 min. The maximum stability is up to 40°C and the activity declines sharply above this temperature. Approximately 53% of the activity is retained at 50°C) [Aspergillus niger]
Purification: acetone precipitation and carboxymethyl cellulose column chromatography [Aspergillus niger]
Application: food industry (the enzyme is suitable for clarification of orange juice) [Aspergillus niger]
Names used: Exo-PG [Aspergillus niger]; exo-polygalacturonase [Aspergillus niger]

Colla, E.; Santos, L.O.; Deamici, K.; Magagnin, G.; Vendruscolo, M.; Costa, J.A. Simultaneous production of amyloglucosidase and exo-polygalacturonase by Aspergillus niger in a rotating drum reactor (2017), Appl. Biochem. Biotechnol., 181, 627-637 .
Organisms: Aspergillus niger, Aspergillus niger NRRL 3122, Aspergillus niger T0005/007-2
Substrates and products: defatted rice bran + H2O -> ? [Aspergillus niger, Aspergillus niger T0005/007-2, Aspergillus niger NRRL 3122]; polygalacturonic acid + H2O -> D-galacturonic acid [Aspergillus niger, Aspergillus niger T0005/007-2, Aspergillus niger NRRL 3122]
Names used: Exo-PG [Aspergillus niger]; exo-polygalacturonanase [Aspergillus niger]

Wagschal, K.C.; Rose Stoller, J.; Chan, V.J.; Jordan, D.B. Expression and characterization of hyperthermostable exopolygalacturonase RmGH28 from Rhodothermus marinus (2017), Appl. Biochem. Biotechnol., 183, 1503-1515 .
Organisms: Rhodothermus marinus, Rhodothermus marinus ATCC 43812
Protein: Rmar_2391 (D0MEP1) [Rhodothermus marinus, Rhodothermus marinus ATCC 43812]
Natural substrates and products: citrus pectin + H2O -> galacturonic acid [Rhodothermus marinus, Rhodothermus marinus ATCC 43812]
Substrates and products: digalacturonic acid + H2O -> 2 galacturonic acid [Rhodothermus marinus, Rhodothermus marinus ATCC 43812]; polygalacturonic acid + H2O -> galacturonic acid [Rhodothermus marinus, Rhodothermus marinus ATCC 43812]; trigalacturonic acid + H2O -> digalacturonic acid + galacturonic acid [Rhodothermus marinus, Rhodothermus marinus ATCC 43812]
Inhibitors (-): digalacturonic acid (substrate inhibition) [Rhodothermus marinus]; galacturonic acid (product inhibition) [Rhodothermus marinus]; polygalacturonic acid (substrate inhibition) [Rhodothermus marinus]; trigalacturonic acid (substrate inhibition) [Rhodothermus marinus]
Ki: 0.000128 mM for galacturonic acid (at pH 7.0 and 25°C) [Rhodothermus marinus]; 0.071 mM for polygalacturonic acid (at pH 7.0 and 25°C) [Rhodothermus marinus]; 0.074 mM for trigalacturonic acid (at pH 7.0 and 25°C) [Rhodothermus marinus]; 0.137 mM for digalacturonic acid (at pH 7.0 and 25°C) [Rhodothermus marinus]
KM: 0.000673 mM for polygalacturonic acid (at pH 7.0 and 25°C) [Rhodothermus marinus]; 0.00241 mM for trigalacturonic acid (at pH 7.0 and 25°C) [Rhodothermus marinus]; 0.012 mM for digalacturonic acid (at pH 7.0 and 25°C) [Rhodothermus marinus]
kcat: 6.02 s-1 for polygalacturonic acid (at pH 7.0 and 25°C) [Rhodothermus marinus]; 11.7 s-1 for digalacturonic acid (at pH 7.0 and 25°C) [Rhodothermus marinus]; 21.9 s-1 for trigalacturonic acid (at pH 7.0 and 25°C) [Rhodothermus marinus]
kcat/KM: 968 mM-1 s-1 for digalacturonic acid (at pH 7.0 and 25°C) [Rhodothermus marinus]; 8950 mM-1 s-1 for polygalacturonic acid (at pH 7.0 and 25°C) [Rhodothermus marinus]; 9080 mM-1 s-1 for trigalacturonic acid (at pH 7.0 and 25°C) [Rhodothermus marinus]
pH optimum: 7 [Rhodothermus marinus]
Thermal stability: 93.9 °C (50% of the initial enzyme activity remains after 1 h incubation at 93.9°C) [Rhodothermus marinus]
Cloning: expressed in Escherichia coli BL21(DE3) cells [Rhodothermus marinus]
Purification: Ni-NTA column chromatography and Superdex 200 gel filtration [Rhodothermus marinus]
Names used: exopolygalacturonanase [Rhodothermus marinus]; GH28 [Rhodothermus marinus]

Amin, F.; Bhatti, H.N.; Bilal, M.; Asgher, M. Purification, kinetic, and thermodynamic characteristics of an exo-polygalacturonase from Penicillium notatum with industrial perspective (2017), Appl. Biochem. Biotechnol., 183, 426-443 .
Organisms: Penicillium chrysogenum
Substrates and products: polygalacturonic acid + H2O -> galacturonic acid
Metals and ions: Co2+ (about 110% activity at 2 mM); Mn2+ (about 125% activity at 2 mM)
Activators (+): Triton X-100 (about 115% activity at 1% (v/v))
Inhibitors (-): Al3+ (about 65% residual activity at 2 mM); Ca2+ (about 60% residual activity at 2 mM); Cd2+ (about 65% residual activity at 2 mM); Citric acid (about 90% residual activity at 1% (v/v)); Cr3+ (about 63% residual activity at 2 mM); Cu2+ (about 70% residual activity at 2 mM); EDTA (about 42% residual activity at 1% (v/v)); Hg2+ (about 50% residual activity at 2 mM); Mg2+ (about 65% residual activity at 2 mM); Ni2+ (about 75% residual activity at 2 mM); Pb2+ (about 75% residual activity at 2 mM); SDS (about 45% residual activity at 1% (w/v)); Sodium azide; Sr2+ (about 90% residual activity at 2 mM); Tween 80 (about 90% residual activity at 1% (v/v)); Urea; Zn2+ (about 63% residual activity at 2 mM)
Localisation: extracellular
Subunits: x * 20000, isoform exo-PGII, SDS-PAGE; x * 85000, isoform exo-PGI, SDS-PAGE
pH optimum: 6
Temperature optimum: 50 °C (a significant loss in enzymatic activity is observed at temperatures greater than 50°C)
pH stability: 4.5-6 (the purified enzyme exhibits good stability in the pH range of 4.5-6.0 for 24 h)
Thermal stability: 55-80 °C (phase I of isoform exo-PGI shows half-lives of 6.83 and 2.39 min at 55°C and 80°C, respectively, whereas phase II of the enzyme exhibits a half-life of 63.57 and 22.72 min at 55°C and 80°C, respectively)
Purification: ammonium sulfate precipitation, DEAE cellulose column chromatography, and Superdex G-75 gel filtration
Names used: exo-PGI (isoform); exo-PGII (isoform); exo-polygalacturonanase

Byrne, C.; Cavalitto, S.; Voget, C. Purification and characterization of two inducible exopolygalacturonases from Aspergillus kawachii (2017), Biocatal. Agricult. Biotechnol., 10, 38-45 .
Organisms: Aspergillus luchuensis, Aspergillus luchuensis IFO 4308
Natural substrates and products: pectin + H2O -> galacturonic acid + ? (53% degree of methylation, marginal activity) [Aspergillus luchuensis, Aspergillus luchuensis IFO 4308]
Substrates and products: digalacturonic acid + H2O -> 2 galacturonic acid (complete hydrolysis) [Aspergillus luchuensis, Aspergillus luchuensis IFO 4308]; polygalacturonic acid + H2O -> galacturonic acid (incomplete hydrolysis, after 24 h incubation about 50% of the substrate is hydrolyzed) [Aspergillus luchuensis, Aspergillus luchuensis IFO 4308]; trigalacturonic acid + H2O -> digalacturonic acid + galacturonic acid (complete hydrolysis) [Aspergillus luchuensis, Aspergillus luchuensis IFO 4308]
Metals and ions: Ca2+ (isoform exoPG1 shows 106% activity at 1 mM) [Aspergillus luchuensis]; Mg2+ (isoform exoPG1 shows 114% activity at 1 mM) [Aspergillus luchuensis]; Zn2+ and Co2+ have no effect on the catalysis of isoform exoPG1. Mg2+ and Mn2+ do not affect catalysis of isoform exoPG2 [Aspergillus luchuensis]
Inhibitors (-): Ca2+ (isoform exoPG2 shows 40% inhibition at 1 mM) [Aspergillus luchuensis]; Hg2+ (isoform exoPG1 shows 50% inhibition at 1 mM, isoform exoPG2 shows 97% inhibition at 1 mM) [Aspergillus luchuensis]; Mn2+ (isoform exoPG1 shows 16% inhibition at 1 mM) [Aspergillus luchuensis]; Zn2+ (isoform exoPG2 shows 15% inhibition at 1 mM) [Aspergillus luchuensis]
IC50: 1 mM for Hg2+ (at pH 4.0 and 37°C) [Aspergillus luchuensis]
Post-translational modification: glycoprotein [Aspergillus luchuensis]
Subunits: x * 75000, isoform exoPG1, SDS-PAGE [Aspergillus luchuensis]; x * 80000, isoform exoPG2, SDS-PAGE [Aspergillus luchuensis]
pH optimum: 3-4 (isoform exoPG1) [Aspergillus luchuensis]; 4 (isoform exoPG2) [Aspergillus luchuensis]
pH range: 2.2-5 (isoform exoPG1 shows 50% and 35% activity at pH 2.2 and 5.0, respectively) [Aspergillus luchuensis]
pI: 4-4.7 (isoform exoPG1, isoelectric focusing) [Aspergillus luchuensis]; 4.55 (isoform exoPG2, isoelectric focusing) [Aspergillus luchuensis]
pH stability: 4-5 (the maximum pH stability is in the range 4.0-5.0 irrespective of the incubation temperature) [Aspergillus luchuensis]
Thermal stability: 37-60 °C (the respective calculated isoform exoPG1 stabilities at pH 4.0 after 2 h incubation at 37, 50, and 60°C are 95%, 79%, and 54%. Under acidic conditions (pH 2.2), the residual activity after 2 h incubation at the same temperatures decreases to 48%, 36%, and 16%, respectively) [Aspergillus luchuensis]
Purification: Q-Sepharose column chromatography, SP-Sepharose column chromatography, Sephadex G-25 gel filtration, and Sephacryl S-100 gel filtration [Aspergillus luchuensis]
Names used: exoPG1 (isoform) [Aspergillus luchuensis]; exoPG2 (isoform) [Aspergillus luchuensis]; exopolygalacturonase [Aspergillus luchuensis]; exopolygalacturonase X [Aspergillus luchuensis]

Pereira, A.; Espirito Santo, L.; Balmant, W.; Nietzel, I.; Krieger, N.; Mitchell, D. Stochastic models based on the Monte Carlo method for the hydrolysis of oligogalacturonates and polygalacturonates by endopolygalacturonases and exopolygalacturonases (2017), Chem. Eng. J., 322, 417-427 .
Organisms: Thermotoga maritima
Natural substrates and products: polygalacturonic acid + H2O -> galacturonic acid (the enzyme can only catalyze a single reaction with each substrate, with the products being D-galacturonic acid and a polymer/oligomer containing one fewer D-galacturonic acid units than the substrate that was attacked)
Names used: exopolygalacturonanase

Lu, X.; Lin, J.; Wang, C.; Du, X.; Cai, J. Purification and characterization of exo-polygalacturonase from Zygoascus hellenicus V25 and its potential application in fruit juice clarification (2016), Food Sci. Biotechnol., 25, 1379-1385 .
Organisms: Zygoascus hellenicus, Zygoascus hellenicus V25
Substrates and products: citrus pectin DE 30% + H2O -> galacturonic acid (100% activity) [Zygoascus hellenicus, Zygoascus hellenicus V25]; citrus pectin DE 72% + H2O -> galacturonic acid (58.19% activity compared to citrus pectin DE 30%) [Zygoascus hellenicus, Zygoascus hellenicus V25]; citrus pectin DE 85% + H2O -> galacturonic acid (7.18% activity compared to citrus pectin DE 30%) [Zygoascus hellenicus, Zygoascus hellenicus V25]; no activity with xylan and carboxymethyl cellulose [Zygoascus hellenicus, Zygoascus hellenicus V25]
Metals and ions: Cu2+ (140.11% activity at 10 mM) [Zygoascus hellenicus]; K+ (117.79% activity at 10 mM) [Zygoascus hellenicus]; Mg2+ (113.53% activity at 10 mM) [Zygoascus hellenicus]; Na+ (108.74% activity at 10 mM) [Zygoascus hellenicus]; Zn2+ (112.44% activity at 10 mM) [Zygoascus hellenicus]
Activators (+): 2-mercaptoethanol (116.31% activity at 5 mM) [Zygoascus hellenicus]; L-cysteine (121.4% activity at 5 mM) [Zygoascus hellenicus]; phenylmethylsulfonyl fluoride (113.77% activity at 5 mM) [Zygoascus hellenicus]; Tween 20 (109.11% activity at 5 mM) [Zygoascus hellenicus]; Tween 80 (115.4% activity at 5 mM) [Zygoascus hellenicus]; Urea (110.38% activity at 5 mM) [Zygoascus hellenicus]
Inhibitors (-): Al3+ (84.27% residual activity at 10 mM) [Zygoascus hellenicus]; Ba2+ (85.24% residual activity at 10 mM) [Zygoascus hellenicus]; Co2+ (87.23% residual activity at 10 mM) [Zygoascus hellenicus]; Fe2+ (90.07% residual activity at 10 mM) [Zygoascus hellenicus]; GSH (83.26% residual activity at 10 mM) [Zygoascus hellenicus]; Hg2+ (31.41% residual activity at 10 mM) [Zygoascus hellenicus]; Pb2+ (87.53% residual activity at 10 mM) [Zygoascus hellenicus]; phenylmethylsulfonyl fluoride (81.4% residual activity at 10 mM) [Zygoascus hellenicus]
Localisation: extracellular [Zygoascus hellenicus]
Subunits: x * 75280, calculated from amino acid sequence [Zygoascus hellenicus]
pH optimum: 5 [Zygoascus hellenicus]
pH range: 3-7 (the enzyme shows more than 70% activity at pH 3.0-7.0) [Zygoascus hellenicus]
Temperature optimum: 60 °C [Zygoascus hellenicus]
Temperature range: 35-70 °C (the enzyme shows more than 50% activity between 35 and 70°C) [Zygoascus hellenicus]
pH stability: 3-11 (the enzyme retains more than 85% of its activity at pH 3.0-11.0 in 4 h) [Zygoascus hellenicus]
Thermal stability: 30-50 °C (the purified enzyme is stable between 30 and 50°C, retaining more than 90% of its activity after 4 h, but the thermal stability of the enzyme obviously declines at 60-70°C) [Zygoascus hellenicus]
Purification: ammonium sulfate precipitation, DEAE cellulose chromatography, and Sephadex G-100 gel filtration [Zygoascus hellenicus]
Application: food industry (the enzyme is applied in the juice clarification of tangerine, orange, grapefruit, and apple) [Zygoascus hellenicus]
Names used: exo-polygalacturonanase [Zygoascus hellenicus]

Bennamoun, L.; Hiligsmann, S.; Dakhmouche, S.; Ait-Kaki, A.; Labbani, F.K.; Nouadri, T.; Meraihi, Z.; Turchetti, B.; Buzzini, P.; Thonart, P. Production and properties of a thermostable, pH-stable exo-polygalacturonase using Aureobasidium pullulans isolated from Saharan soil of Algeria grown on tomato pomace (2016), Foods, 5, E72 .
Organisms: Aureobasidium pullulans
Natural substrates and products: citrus pectin + H2O -> galacturonic acid
pH optimum: 5
pH range: 4-10 (the enzyme shows more than 90% activity between pH 4.0 and 10.0)
Temperature optimum: 60 °C
pH stability: 3-10 (the enzyme retains more than 90% activity up to 180 min at pH 3.0-10.0)
Thermal stability: 60-90 °C (the enzyme retains 100% activity after 5 h at 60°C, more than 80% activity after 5 h at 70°C, about 80% activity after 2 h at 80°C, more than 50% activity after 5 h at 80°C, and about 80% activity after 2 h at 90°C)
Names used: exo-polygalacturonanase

Muzzamal, H.; Latif, Z. Improvement of Bacillus strains by mutation for overproduction of exopolygalacturonases (2016), Indian J. Exp. Biol., 54, 509-517 .
Organisms: Bacillus sp. ZM1, Bacillus sp. ZM10, Bacillus sp. ZM11, Bacillus sp. ZM12, Bacillus sp. ZM13, Bacillus sp. ZM14, Bacillus sp. ZM15, Bacillus sp. ZM16, Bacillus sp. ZM2, Bacillus sp. ZM3, Bacillus sp. ZM4, Bacillus sp. ZM5, Bacillus sp. ZM6, Bacillus sp. ZM7, Bacillus sp. ZM8, Bacillus sp. ZM9
Natural substrates and products: polygalacturonan + H2O -> alpha-1,4-D-galacturonide + galacturonic acid [Bacillus sp. ZM1, Bacillus sp. ZM2, Bacillus sp. ZM3, Bacillus sp. ZM4, Bacillus sp. ZM5, Bacillus sp. ZM6, Bacillus sp. ZM7, Bacillus sp. ZM8, Bacillus sp. ZM9, Bacillus sp. ZM10, Bacillus sp. ZM11, Bacillus sp. ZM12, Bacillus sp. ZM13, Bacillus sp. ZM14, Bacillus sp. ZM15, Bacillus sp. ZM16]
Names used: exopolygalacturonanase [Bacillus sp. ZM1, Bacillus sp. ZM2, Bacillus sp. ZM3, Bacillus sp. ZM4, Bacillus sp. ZM5, Bacillus sp. ZM6, Bacillus sp. ZM7, Bacillus sp. ZM8, Bacillus sp. ZM9, Bacillus sp. ZM10, Bacillus sp. ZM11, Bacillus sp. ZM12, Bacillus sp. ZM13, Bacillus sp. ZM14, Bacillus sp. ZM15, Bacillus sp. ZM16]; pectinase [Bacillus sp. ZM1, Bacillus sp. ZM2, Bacillus sp. ZM3, Bacillus sp. ZM4, Bacillus sp. ZM5, Bacillus sp. ZM6, Bacillus sp. ZM7, Bacillus sp. ZM8, Bacillus sp. ZM9, Bacillus sp. ZM10, Bacillus sp. ZM11, Bacillus sp. ZM12, Bacillus sp. ZM13, Bacillus sp. ZM14, Bacillus sp. ZM15, Bacillus sp. ZM16]; polygalacturonase [Bacillus sp. ZM1, Bacillus sp. ZM2, Bacillus sp. ZM3, Bacillus sp. ZM4, Bacillus sp. ZM5, Bacillus sp. ZM6, Bacillus sp. ZM7, Bacillus sp. ZM8, Bacillus sp. ZM9, Bacillus sp. ZM10, Bacillus sp. ZM11, Bacillus sp. ZM12, Bacillus sp. ZM13, Bacillus sp. ZM14, Bacillus sp. ZM15, Bacillus sp. ZM16]

Amin, F.; Bhatti, H.; Bilal, M.; Asgher, M. Improvement of activity, thermo-stability and fruit juice clarification characteristics of fungal exo-polygalacturonase (2017), Int. J. Biol. Macromol., 95, 974-984 .
Organisms: Penicillium chrysogenum
Natural substrates and products: pectin + H2O -> galacturonic acid + ?
pH optimum: 5.5 (immobilized enzyme); 6 (free enzyme)
Temperature optimum: 50 °C (free enzyme); 55 °C (immobilized enzyme)
Thermal stability: 60-90 °C (at 60°C, the sodium-alginate-matrix-immobilized enzyme retains more than 90% of its activity after 60 min of heating, while free enzyme does not show any activity at the same temperature. At 90°C, the half-life value of covalently immobilized enzyme is recorded 138.6 min while adsorbed enzyme shows a half-life of 115.5 min, whereas, the free enzyme displays 2.39 min half-life at 80°C)
Stability: the affinity of enzyme towards its substrate is reduced after immobilization on sodium-alginate matrix and Vmax of covalently immobilized enzyme decrease to 66.7% while the Vmax value of adsorbed enzyme increase up to 150% as compared to free counterpart
Names used: Exo-PG; exo-polygalacturonanase

Amin, F.; Bhatti, H.; Bilal, M.; Asgher, M. multiple parameter optimizations for enhanced biosynthesis of exo-polygalacturonase enzyme and its application in fruit juice clarification (2017), Int. J. Food Eng., 13, 20160256.
Organisms: Ganoderma lucidum, Penicillium chrysogenum, Penicillium fellutanum, Schizophyllum commune, Trametes hirsuta, Trametes versicolor
Natural substrates and products: citrus pectin + H2O -> galacturonic acid [Penicillium chrysogenum, Trametes versicolor, Schizophyllum commune, Ganoderma lucidum, Trametes hirsuta, Penicillium fellutanum]
Source tissue: culture condition:wheat bran-grown cell [Penicillium chrysogenum, Trametes versicolor, Schizophyllum commune, Ganoderma lucidum, Trametes hirsuta, Penicillium fellutanum]
Application: food industry (the enzyme may be used for clarification of different fruit juices) [Penicillium chrysogenum, Trametes versicolor, Schizophyllum commune, Ganoderma lucidum, Trametes hirsuta, Penicillium fellutanum]
Names used: Exo-PG [Penicillium chrysogenum, Trametes versicolor, Schizophyllum commune, Ganoderma lucidum, Trametes hirsuta, Penicillium fellutanum]; exo-polygalacturonanase [Penicillium chrysogenum, Trametes versicolor, Schizophyllum commune, Ganoderma lucidum, Trametes hirsuta, Penicillium fellutanum]; pectinase [Penicillium chrysogenum, Trametes versicolor, Schizophyllum commune, Ganoderma lucidum, Trametes hirsuta, Penicillium fellutanum]